Arrdc1 (MGI:MGI:2446136)
Organism: Mus musculus
Type: Gene Ontology causal activity model

Other statements:
- Arrdc1 (located in cytoplasmic vesicle) [sequence orthology: GO_REF:0000008]
- Arrdc1 (located in plasma membrane) [sequence orthology: GO_REF:0000008]